Pathway: glyoxylate cycle
Organism: Rhodopseudomonas palustris (strain TIE-1)

Class: Carbohydrate metabolism

Sub-pathway: (S)-malate from isocitrate
Step 2 of 2: Malate synthase G, gene glcB (Rpal_4697), UniProt B3QKU1, EC 2.3.3.9
  glyoxylate + acetyl-CoA + H2O = (S)-malate + CoA + H(+) [RHEA:18181]
  Cofactors: Mg(2+)
  Location: Cytoplasm
  Evidence for the pathway: by sequence model
